Curated chemical-gene interactions, Comparative Toxicogenomics Database
Organism: Mus musculus

The compound results in increased expression of mRNA:
- Il1b (PMID 31066272)

Compound: 8-chloroguanosine (MeSH C043808)
